A KEGG ortholog group

Reactions catalysed
6-Hydroxynicotinate + NADH + Oxygen + H+ <=> 2,5-Dihydroxypyridine + NAD+ + CO2 + H2O (R08764)

Pathways
Nicotinate and nicotinamide metabolism (map00760)
Metabolic pathways (map01100)
Microbial metabolism in diverse environments (map01120)

Modules
Nicotinate degradation, nicotinate => fumarate (M00622)

Functional classification
Enzymes > 1. Oxidoreductases > 1.14  Acting on paired donors, with incorporation or reduction of molecular oxygen > 1.14.13  With NADH or NADPH as one donor, and incorporation of one atom of oxygen into the other donor > 1.14.13.114  this ortholog

This ortholog is 6-hydroxynicotinate 3-monooxygenase.
KEGG ortholog K14974
Symbol: nicC
EC: 1.14.13.114

Cross-references
COG: COG0654
GO: 0043731

References
Jimenez JI et al. Deciphering the genetic determinants for aerobic nicotinic acid degradation: the nic cluster from Pseudomonas putida KT2440. Proc Natl Acad Sci U S A 105:11329-34 (2008) doi:10.1073/pnas.0802273105
